HOXA10-AS (Homo sapiens): relations recorded in Comparative Toxicogenomics Database
This database curates links between chemicals and genes. Its gene-to-gene pairs are inferred by rule, often only because both genes are linked to the same chemical, so the cited papers may not show a direct effect.

HOXA10-AS controls expression of HOXA10 [PMID 33656867].
HOXA10-AS is affected by Lactic Acid [PMID 30851411]; aristolochic acid A [PMID 33212167]; bisphenol A [PMID 31601247]; ozone [PMID 33656867]; tebuconazole [PMID 30458266].